Dlg3 (MGI:MGI:1888986)
Organism: Mus musculus
Type: Gene Ontology causal activity model

Annotated activities:
- Dlg3 has kinase binding [PMID 21119615]
- Dlg3 acts causally upstream of or within establishment of planar polarity (occurs in inner ear) [PMID 21920314]
- Dlg3 acts causally upstream of or within establishment or maintenance of epithelial cell apical/basal polarity (occurs in notochord) [PMID 21920314]
- Dlg3 has protein binding; input Dlg1 [PMID 12351654]
- Dlg3 has protein binding; input Lrrc4 [PMID 16980967]
- Dlg3 has protein binding; input Abtb3 [PMID 37261953]
- Dlg3 has protein binding; input Lrrc4b [PMID 16980967]
- Dlg3 has protein binding; input Lrrc4c [PMID 16980967]
- Dlg3 has ubiquitin protein ligase binding; input Nedd4 [PMID 21920314]
- Dlg3 has ubiquitin protein ligase binding; input Nedd4l [PMID 21920314]
Other statements:
- Dlg3 (located in bicellular tight junction) [PMID 21920314]
- Dlg3 (located in cell-cell junction (part of embryo endoderm)) [PMID 21920314]
- Dlg3 (located in cell-cell junction (part of embryo mesoderm)) [PMID 21920314]
- Dlg3 (located in cytoplasm) [PMID 12351654]
- Dlg3 (located in glutamatergic synapse) [PMID 25429150]
- Dlg3 (located in plasma membrane) [PMID 21920314]
- Dlg3 (part of AMPA glutamate receptor complex) [PMID 22632720]